1D-myo-inositol hexakisphosphate biosynthesis II (mammalian) (part 2 of 3)

Organism: Homo sapiens
Source: HumanCyc 17.1

Reactions in order (part 2 of 3):
2. H2O + D-myo-inositol (1,3,4,5)-tetrakisphosphate => phosphate + D-myo-inositol (1,3,4)-trisphosphate (EC 3.1.3.56; RXN-8730)
   enzyme: inositol-1,3,4,5-tetrakisphosphate 5-phosphatase, encoded by SYNJ2; evidence: experimental, PMID 9388224. Note: General Background The signalling activities of both D-myo-inositol (1,4,5)-trisphosphate and D-myo-inositol (1,3,4,5)-tetrakisphosphate are terminated by hydrolysis of their 5-phosphate groups. The inositol polyphosphate 5-phosphatases have been subdivided into four subgroups based on their size and substrate specificity [PMID 9038219, 9838104]. Type I enzymes hydrolyze only the water soluble D-myo-inositol (1,4,5)-trisphosphate and D-myo-inositol (1,3,4,5)-tetrakisphosphate [PMID 8198557, 8006039]. Type II enzymes also accept the insoluble phospholipids 1-phosphatidyl-1D-myo-inositol 3,4,5-trisphosphate and a 1-phosphatidyl-1D-myo-inositol 4,5-bisphosphate as substrates [PMID 7721860, 7556092]. Type III enzymes hydrolyze only phosphoinositides and inositol polyphosphates that have a 3-position phosphate group, such as 1-phosphatidyl-1D-myo-inositol 3,4,5-trisphosphate [PMID 7556092]. Type IV enzymes hydrolyze 1-phosphatidyl-1D-myo-inositol 3,5-bisphosphate, 1-phosphatidyl-1D-myo-inositol 3,4,5-trisphosphate, and a 1-phosphatidyl-1D-myo-inositol 4,5-bisphosphate D-myo-inositol (1,3,4,5)-tetrakisphosphate [PMID 9038219]. They do not accept water soluble cyclitols [PMID 10764818]. About This Protein synaptojanin 2 is an isoform of synaptojanin 1, a protein found in nerve terminals, which has a broader tissue distribution. The carboxyl-terminal proline-rich regions of the two isoforms bear little homology. Expression of synaptojanin 2 in COS7 cells produced a 140-kDa protein with inositol 5'-phosphatase actvity [PMID 9388224]. CHO cells transfected with synaptojanin 1 and 2 showed different subcellular localizations for the two isoforms: synaptojanin 2 was predominantly associated with the particulate fraction, while synaptojanin 1 was mainly in the soluble fraction of cell homogenates [PMID 9388224]. Synaptojanin 2 directly and specifically interacts with Rac1 in a GTP-dependent manner [PMID 11084340]. The protein has several alternatively spliced forms [PMID 9636665]. Both amphiphysin and endophilin, two partners synaptojanin 1, bind synaptojanin 2B2, whereas only amphiphysin binds synaptojanin 2B1. synaptojanin 2B1 is localized at nerve terminals in brain and at the spermatid manchette in testis [PMID 11498538].
   enzyme: inositol-1,3,4,5-tetrakisphosphate 5-phosphatase, encoded by INPP5A; activated by Mg2+ (allosteric); inhibited by 2,3-diphosphoglycerate; evidence: experimental, PMID 8383126. Note: General Background The signalling activities of both D-myo-inositol (1,4,5)-trisphosphate and D-myo-inositol (1,3,4,5)-tetrakisphosphate are terminated by hydrolysis of their 5-phosphate groups. The inositol polyphosphate 5-phosphatases have been subdivided into four subgroups based on their size and substrate specificity [PMID 9038219, 9838104]. Type I enzymes hydrolyze only the water soluble D-myo-inositol (1,4,5)-trisphosphate and D-myo-inositol (1,3,4,5)-tetrakisphosphate [PMID 8198557, 8006039]. Type II enzymes also accept the insoluble phospholipids 1-phosphatidyl-1D-myo-inositol 3,4,5-trisphosphate and a 1-phosphatidyl-1D-myo-inositol 4,5-bisphosphate as substrates [PMID 7721860, 7556092]. Type III enzymes hydrolyze only phosphoinositides and inositol polyphosphates that have a 3-position phosphate group, such as 1-phosphatidyl-1D-myo-inositol 3,4,5-trisphosphate [PMID 7556092]. Type IV enzymes hydrolyze 1-phosphatidyl-1D-myo-inositol 3,5-bisphosphate, 1-phosphatidyl-1D-myo-inositol 3,4,5-trisphosphate, and a 1-phosphatidyl-1D-myo-inositol 4,5-bisphosphate D-myo-inositol (1,3,4,5)-tetrakisphosphate [PMID 9038219]. They do not accept water soluble cyclitols [PMID 10764818]. About This Protein Initially reported in human erythrocyte membranes, the type I inositol-1,4,5-trisphosphate 5-phosphatase was shown to be Mg+2.-dependent and inhibited by 2,3-diphospho-D-glycerate [PMID 6285891]. A human cDNA has been cloned from a brain library and expressed in E. coli [PMID 8013665]. The enzyme contains a putative C-terminal isoprenylation site (CCVVQ). Recombinant type I 5-phosphatase is a substrate of purified farnesyltransferase, suggesting therefore that the enzyme is farnesylated [PMID 8626616]. This is the most active 5-phosphatase that acts on D-myo-inositol (1,4,5)-trisphosphate and D-myo-inositol (1,3,4,5)-tetrakisphosphate [PMID 1312931, 8383126]. The HS00936 gene has been mapped to chromosomal region 10q26.3 [PMID 8808294].
   enzyme: Phosphatidylinositol 4,5-bisphosphate 5-phosphatase A, encoded by INPP5J. Note: The mammalian HS11950 gene was initially cloned from a rat brain cDNA library. The enzyme hydrolyzed phosphate at the D-5 position of D-myo-inositol (1,4,5)-trisphosphate, D-myo-inositol (1,3,4,5)-tetrakisphosphate, and a 1-phosphatidyl-1D-myo-inositol 4,5-bisphosphate, consistent with the substrate specificity of type II 5-phosphatase [PMID 10593988]. The enzyme was expressed in COS-7 cells fused to a Myc-epitope-tag and found to locate at ruffling membranes and in the cytoplasm [PMID 10593988]. An investigation of the human protein has not been performed yet.
   enzyme: inositol-1,3,4,5-tetrakisphosphate 5-phosphatase, encoded by INPP5D; inhibited by p-hydroxymercuribenzoate, 2,3-diphosphoglycerate; evidence: experimental, PMID 8769125. Note: General Background The signalling activities of both D-myo-inositol (1,4,5)-trisphosphate and D-myo-inositol (1,3,4,5)-tetrakisphosphate are terminated by hydrolysis of their 5-phosphate groups. The inositol polyphosphate 5-phosphatases have been subdivided into four subgroups based on their size and substrate specificity [PMID 9038219, 9838104]. Type I enzymes hydrolyze only the water soluble D-myo-inositol (1,4,5)-trisphosphate and D-myo-inositol (1,3,4,5)-tetrakisphosphate [PMID 8198557, 8006039]. Type II enzymes also accept the insoluble phospholipids 1-phosphatidyl-1D-myo-inositol 3,4,5-trisphosphate and a 1-phosphatidyl-1D-myo-inositol 4,5-bisphosphate as substrates [PMID 7721860, 7556092]. Type III enzymes hydrolyze only phosphoinositides and inositol polyphosphates that have a 3-position phosphate group, such as 1-phosphatidyl-1D-myo-inositol 3,4,5-trisphosphate [PMID 7556092]. Type IV enzymes hydrolyze 1-phosphatidyl-1D-myo-inositol 3,5-bisphosphate, 1-phosphatidyl-1D-myo-inositol 3,4,5-trisphosphate, and a 1-phosphatidyl-1D-myo-inositol 4,5-bisphosphate D-myo-inositol (1,3,4,5)-tetrakisphosphate [PMID 9038219]. They do not accept water soluble cyclitols [PMID 10764818]. About This Protein SHIP stand for SH2-containing inositol 5-phosphatase. The two SHIP isoforms SHIP1 and SHIP2 (encoded by HS09849 and HS09233, respectively) contain an N-terminal SH2 domain, a catalytic domain, and a C-terminal proline-rich region with consensus sites for SH3 domain interactions. Based on their substrate specificity, they are classified as type III enzymes [PMID 11274189]. The SHIP1 protein is known to associate with the activated Shc protein (which also binds to Grb2/Sos1 complexes) [PMID 8643691, 8723348] after stimulation by different receptors, including many cytokine receptors as well as B- and T-cell receptors [PMID 8874179, 11692111]. Membrane recruitment of SHIP1 is responsible for the inhibitory signals that modulate phosphatidylinositol 3-kinase (PI3K)-dependent signaling pathways [PMID 12393695]. The cDNA encoding SHIP was cloned from a human placenta library and expressed in COS-7 cells [PMID 8769125].
   enzyme: inositol-1,3,4,5-tetrakisphosphate 5-phosphatase, encoded by OCRL; evidence: experimental, PMID 7761412. Note: General Background The signalling activities of both D-myo-inositol (1,4,5)-trisphosphate and D-myo-inositol (1,3,4,5)-tetrakisphosphate are terminated by hydrolysis of their 5-phosphate groups. The inositol polyphosphate 5-phosphatases have been subdivided into four subgroups based on their size and substrate specificity [PMID 9038219, 9838104]. Type I enzymes hydrolyze only the water soluble D-myo-inositol (1,4,5)-trisphosphate and D-myo-inositol (1,3,4,5)-tetrakisphosphate [PMID 8198557, 8006039]. Type II enzymes also accept the insoluble phospholipids 1-phosphatidyl-1D-myo-inositol 3,4,5-trisphosphate and a 1-phosphatidyl-1D-myo-inositol 4,5-bisphosphate as substrates [PMID 7721860, 7556092]. Type III enzymes hydrolyze only phosphoinositides and inositol polyphosphates that have a 3-position phosphate group, such as 1-phosphatidyl-1D-myo-inositol 3,4,5-trisphosphate [PMID 7556092]. Type IV enzymes hydrolyze 1-phosphatidyl-1D-myo-inositol 3,5-bisphosphate, 1-phosphatidyl-1D-myo-inositol 3,4,5-trisphosphate, and a 1-phosphatidyl-1D-myo-inositol 4,5-bisphosphate D-myo-inositol (1,3,4,5)-tetrakisphosphate [PMID 9038219]. They do not accept water soluble cyclitols [PMID 10764818]. About This Protein Mutations linked to the disease oculocerebrorenal syndrome of Lowe (a rare X-linked disorder characterized by mental retardation, congenital cataracts, and Fanconi syndrome of the proximal renal tubules) led to the identification of the OCRL gene on the chromosomal region Xq25-26 [PMID 9048911, 8504307]. The encoded protein, which is highly homologous to HS05898 [PMID 1321346], was expressed in baculovirus-infected Sf9 insect cells and found to catalyze the reactions of a type II phospatidylinositol polyphosphate 5-phosphatase [PMID 7761412]. The OCRL protein has been found in the Golgi complex in fibroblasts [PMID 7573041] and in lysosomes in kidney proximal tubule cell lines of a patient with Lowe syndrome [PMID 9430698].
   enzyme: inositol-1,3,4,5-tetrakisphosphate 5-phosphatase, encoded by SYNJ1; evidence: experimental, PMID 8552192. Note: General Background The signalling activities of both D-myo-inositol (1,4,5)-trisphosphate and D-myo-inositol (1,3,4,5)-tetrakisphosphate are terminated by hydrolysis of their 5-phosphate groups. The inositol polyphosphate 5-phosphatases have been subdivided into four subgroups based on their size and substrate specificity [PMID 9038219, 9838104]. Type I enzymes hydrolyze only the water soluble D-myo-inositol (1,4,5)-trisphosphate and D-myo-inositol (1,3,4,5)-tetrakisphosphate [PMID 8198557, 8006039]. Type II enzymes also accept the insoluble phospholipids 1-phosphatidyl-1D-myo-inositol 3,4,5-trisphosphate and a 1-phosphatidyl-1D-myo-inositol 4,5-bisphosphate as substrates [PMID 7721860, 7556092]. Type III enzymes hydrolyze only phosphoinositides and inositol polyphosphates that have a 3-position phosphate group, such as 1-phosphatidyl-1D-myo-inositol 3,4,5-trisphosphate [PMID 7556092]. Type IV enzymes hydrolyze 1-phosphatidyl-1D-myo-inositol 3,5-bisphosphate, 1-phosphatidyl-1D-myo-inositol 3,4,5-trisphosphate, and a 1-phosphatidyl-1D-myo-inositol 4,5-bisphosphate D-myo-inositol (1,3,4,5)-tetrakisphosphate [PMID 9038219]. They do not accept water soluble cyclitols [PMID 10764818]. About This Protein Synaptojanin 1 was initially identified in nerve terminals and has been implicated in synaptic vesicle recycling [PMID 7982917, 8552192]. It is composed of three domains: a central inositol 5-phosphatase domain, a N-terminal domain homologous to the yeast protein Sac I and a C-terminal proline-rich region that was shown to interact with the SH3 domain of amphiphysin [PMID 8022809]. The protein was also shown to bind to the Epidermal growth factor receptor substrate 15 (Protein Eps15) [PMID 9428629]. A second isoform, synaptojanin 2, shares very little identity at the C-terminal domain [PMID 9388224, 9442075]. CHO cells transfected with synaptojanin 1 and 2 showed different subcellular localizations for the two isoforms: synaptojanin 2 was predominantly associated with the particulate fraction, while synaptojanin 1 was mainly in the soluble fraction of cell homogenates [PMID 9388224]. The HS08354 gene has been located in chromosome 21q22.2 [PMID 10773674].
   enzyme: inositol-1,3,4,5-tetrakisphosphate 5-phosphatase, encoded by INPP5B; evidence: experimental, PMID 1718960. Note: General Background The signalling activities of both D-myo-inositol (1,4,5)-trisphosphate and D-myo-inositol (1,3,4,5)-tetrakisphosphate are terminated by hydrolysis of their 5-phosphate groups. The inositol polyphosphate 5-phosphatases have been subdivided into four subgroups based on their size and substrate specificity [PMID 9038219, 9838104]. Type I enzymes hydrolyze only the water soluble D-myo-inositol (1,4,5)-trisphosphate and D-myo-inositol (1,3,4,5)-tetrakisphosphate [PMID 8198557, 8006039]. Type II enzymes also accept the insoluble phospholipids 1-phosphatidyl-1D-myo-inositol 3,4,5-trisphosphate and a 1-phosphatidyl-1D-myo-inositol 4,5-bisphosphate as substrates [PMID 7721860, 7556092]. Type III enzymes hydrolyze only phosphoinositides and inositol polyphosphates that have a 3-position phosphate group, such as 1-phosphatidyl-1D-myo-inositol 3,4,5-trisphosphate [PMID 7556092]. Type IV enzymes hydrolyze 1-phosphatidyl-1D-myo-inositol 3,5-bisphosphate, 1-phosphatidyl-1D-myo-inositol 3,4,5-trisphosphate, and a 1-phosphatidyl-1D-myo-inositol 4,5-bisphosphate D-myo-inositol (1,3,4,5)-tetrakisphosphate [PMID 9038219]. They do not accept water soluble cyclitols [PMID 10764818]. About This Protein The type II inositol-1,4,5-trisphosphate 5-phosphatase was the second human isoform to be isolated from platelet lysates. The cDNA was cloned and expressed in Cos7 cells and as a TrpE fusion in E. coli [PMID 1718960], and in Sf9 insect cells [PMID 7721860]. The enzyme from mouse was shown to exist in several alternative splice forms that exhibit differential localization. The gene sequence contains a C-terminal prenylation site (CHPL), suggesting that it is isoprenylated as a mechanism for membrane attachment [PMID 7721860]. It has been demonstrated that the N-terminal region is as important as the C-terminal motif in mediating membrane association.
   enzyme: inositol-1,3,4,5-tetrakisphosphate 5-phosphatase, encoded by INPPL1; evidence: experimental, PMID 9824312. Note: General Background The signalling activities of both D-myo-inositol (1,4,5)-trisphosphate and D-myo-inositol (1,3,4,5)-tetrakisphosphate are terminated by hydrolysis of their 5-phosphate groups. The inositol polyphosphate 5-phosphatases have been subdivided into four subgroups based on their size and substrate specificity [PMID 9038219, 9838104]. Type I enzymes hydrolyze only the water soluble D-myo-inositol (1,4,5)-trisphosphate and D-myo-inositol (1,3,4,5)-tetrakisphosphate [PMID 8198557, 8006039]. Type II enzymes also accept the insoluble phospholipids 1-phosphatidyl-1D-myo-inositol 3,4,5-trisphosphate and a 1-phosphatidyl-1D-myo-inositol 4,5-bisphosphate as substrates [PMID 7721860, 7556092]. Type III enzymes hydrolyze only phosphoinositides and inositol polyphosphates that have a 3-position phosphate group, such as 1-phosphatidyl-1D-myo-inositol 3,4,5-trisphosphate [PMID 7556092]. Type IV enzymes hydrolyze 1-phosphatidyl-1D-myo-inositol 3,5-bisphosphate, 1-phosphatidyl-1D-myo-inositol 3,4,5-trisphosphate, and a 1-phosphatidyl-1D-myo-inositol 4,5-bisphosphate D-myo-inositol (1,3,4,5)-tetrakisphosphate [PMID 9038219]. They do not accept water soluble cyclitols [PMID 10764818]. About This Protein SHIP stand for SH2-containing inositol 5-phosphatase. The two SHIP isoforms SHIP1 and SHIP2 (encoded by HS09849 and HS09233, respectively) contain an N-terminal SH2 domain, a catalytic domain, and a C-terminal proline-rich region with consensus sites for SH3 domain interactions. Based on their substrate specificity, they are classified as type III enzymes [PMID 11274189]. SHIP2 was identified based on its similarity to SHIP1. Particularly high levels of SHIP2 were found in human heart, skeletal muscle and placenta [PMID 9367831]. SHIP2 was shown to play a predominant role in the control of insulin sensitivity. SHIP2 gene mutations are associated with type 2 diabetes in rats and humans [PMID 12086927]. Growth factors (including epidermal growth (EGF), platelet-derived growth factor (PDGF), nerve growth factor (NGF), and insulin-like growth factor-1 (IGF-1)) as well as insulin itself stimulate tyrosine phosphorylation of the SHIP2 protein [PMID 9660833]. SHIP2 was expressed in an active form both in Escherichia coli and in COS-7 cells [PMID 9824312].
   enzyme: inositol-1,3,4,5tetrakisphosphate 5-phosphatase, encoded by INPP5J; evidence: experimental, PMID 10593988. Note: The mammalian HS11950 gene was initially cloned from a rat brain cDNA library. The enzyme hydrolyzed phosphate at the D-5 position of D-myo-inositol (1,4,5)-trisphosphate, D-myo-inositol (1,3,4,5)-tetrakisphosphate, and a 1-phosphatidyl-1D-myo-inositol 4,5-bisphosphate, consistent with the substrate specificity of type II 5-phosphatase [PMID 10593988]. The enzyme was expressed in COS-7 cells fused to a Myc-epitope-tag and found to locate at ruffling membranes and in the cytoplasm [PMID 10593988]. An investigation of the human protein has not been performed yet.
   enzyme: inositol-1,3,4,5-tetrakisphosphate 5-phosphatase, encoded by INPP5K; evidence: experimental, PMID 10753883. Note: General Background The signalling activities of both D-myo-inositol (1,4,5)-trisphosphate and D-myo-inositol (1,3,4,5)-tetrakisphosphate are terminated by hydrolysis of their 5-phosphate groups. The inositol polyphosphate 5-phosphatases have been subdivided into four subgroups based on their size and substrate specificity [PMID 9038219, 9838104]. Type I enzymes hydrolyze only the water soluble D-myo-inositol (1,4,5)-trisphosphate and D-myo-inositol (1,3,4,5)-tetrakisphosphate [PMID 8198557, 8006039]. Type II enzymes also accept the insoluble phospholipids 1-phosphatidyl-1D-myo-inositol 3,4,5-trisphosphate and a 1-phosphatidyl-1D-myo-inositol 4,5-bisphosphate as substrates [PMID 7721860, 7556092]. Type III enzymes hydrolyze only phosphoinositides and inositol polyphosphates that have a 3-position phosphate group, such as 1-phosphatidyl-1D-myo-inositol 3,4,5-trisphosphate [PMID 7556092]. Type IV enzymes hydrolyze 1-phosphatidyl-1D-myo-inositol 3,5-bisphosphate, 1-phosphatidyl-1D-myo-inositol 3,4,5-trisphosphate, and a 1-phosphatidyl-1D-myo-inositol 4,5-bisphosphate D-myo-inositol (1,3,4,5)-tetrakisphosphate [PMID 9038219]. They do not accept water soluble cyclitols [PMID 10764818]. About This Protein The cDNA encoding Skeletal muscle and Kidney-enriched Inositol Phosphatase (SKIP) was cloned and expressed in COS-7 cells [PMID 10753883]. The gene is ubiquitously expressed and especially abundant in skeletal muscle, heart, and kidney. Baculovirus-expressed recombinant protein exhibited 5-phosphatase activities toward all of the type II substrates including D-myo-inositol (1,4,5)-trisphosphate, D-myo-inositol (1,3,4,5)-tetrakisphosphate, a 1-phosphatidyl-1D-myo-inositol 4,5-bisphosphate, and 1-phosphatidyl-1D-myo-inositol 3,4,5-trisphosphate. However, affinity towards a 1-phosphatidyl-1D-myo-inositol 4,5-bisphosphate was 6-fold more than for D-myo-inositol (1,4,5)-trisphosphate [PMID 10753883]. The protein localizes to the cytosol in regions lacking actin stress fibers [PMID 10753883]. It is thought that this protein may negatively regulate the actin cytoskeleton. Alternative splicing of this gene results in two transcript variants encoding different isoforms.
   enzyme: Inositol polyphosphate 5-phosphatase K, encoded by INPP5K. Note: General Background The signalling activities of both D-myo-inositol (1,4,5)-trisphosphate and D-myo-inositol (1,3,4,5)-tetrakisphosphate are terminated by hydrolysis of their 5-phosphate groups. The inositol polyphosphate 5-phosphatases have been subdivided into four subgroups based on their size and substrate specificity [PMID 9038219, 9838104]. Type I enzymes hydrolyze only the water soluble D-myo-inositol (1,4,5)-trisphosphate and D-myo-inositol (1,3,4,5)-tetrakisphosphate [PMID 8198557, 8006039]. Type II enzymes also accept the insoluble phospholipids 1-phosphatidyl-1D-myo-inositol 3,4,5-trisphosphate and a 1-phosphatidyl-1D-myo-inositol 4,5-bisphosphate as substrates [PMID 7721860, 7556092]. Type III enzymes hydrolyze only phosphoinositides and inositol polyphosphates that have a 3-position phosphate group, such as 1-phosphatidyl-1D-myo-inositol 3,4,5-trisphosphate [PMID 7556092]. Type IV enzymes hydrolyze 1-phosphatidyl-1D-myo-inositol 3,5-bisphosphate, 1-phosphatidyl-1D-myo-inositol 3,4,5-trisphosphate, and a 1-phosphatidyl-1D-myo-inositol 4,5-bisphosphate D-myo-inositol (1,3,4,5)-tetrakisphosphate [PMID 9038219]. They do not accept water soluble cyclitols [PMID 10764818]. About This Protein The cDNA encoding Skeletal muscle and Kidney-enriched Inositol Phosphatase (SKIP) was cloned and expressed in COS-7 cells [PMID 10753883]. The gene is ubiquitously expressed and especially abundant in skeletal muscle, heart, and kidney. Baculovirus-expressed recombinant protein exhibited 5-phosphatase activities toward all of the type II substrates including D-myo-inositol (1,4,5)-trisphosphate, D-myo-inositol (1,3,4,5)-tetrakisphosphate, a 1-phosphatidyl-1D-myo-inositol 4,5-bisphosphate, and 1-phosphatidyl-1D-myo-inositol 3,4,5-trisphosphate. However, affinity towards a 1-phosphatidyl-1D-myo-inositol 4,5-bisphosphate was 6-fold more than for D-myo-inositol (1,4,5)-trisphosphate [PMID 10753883]. The protein localizes to the cytosol in regions lacking actin stress fibers [PMID 10753883]. It is thought that this protein may negatively regulate the actin cytoskeleton. Alternative splicing of this gene results in two transcript variants encoding different isoforms.
   enzyme: Type I inositol-1,4,5-trisphosphate 5-phosphatase, encoded by INPP5A. Note: General Background The signalling activities of both D-myo-inositol (1,4,5)-trisphosphate and D-myo-inositol (1,3,4,5)-tetrakisphosphate are terminated by hydrolysis of their 5-phosphate groups. The inositol polyphosphate 5-phosphatases have been subdivided into four subgroups based on their size and substrate specificity [PMID 9038219, 9838104]. Type I enzymes hydrolyze only the water soluble D-myo-inositol (1,4,5)-trisphosphate and D-myo-inositol (1,3,4,5)-tetrakisphosphate [PMID 8198557, 8006039]. Type II enzymes also accept the insoluble phospholipids 1-phosphatidyl-1D-myo-inositol 3,4,5-trisphosphate and a 1-phosphatidyl-1D-myo-inositol 4,5-bisphosphate as substrates [PMID 7721860, 7556092]. Type III enzymes hydrolyze only phosphoinositides and inositol polyphosphates that have a 3-position phosphate group, such as 1-phosphatidyl-1D-myo-inositol 3,4,5-trisphosphate [PMID 7556092]. Type IV enzymes hydrolyze 1-phosphatidyl-1D-myo-inositol 3,5-bisphosphate, 1-phosphatidyl-1D-myo-inositol 3,4,5-trisphosphate, and a 1-phosphatidyl-1D-myo-inositol 4,5-bisphosphate D-myo-inositol (1,3,4,5)-tetrakisphosphate [PMID 9038219]. They do not accept water soluble cyclitols [PMID 10764818]. About This Protein Initially reported in human erythrocyte membranes, the type I inositol-1,4,5-trisphosphate 5-phosphatase was shown to be Mg+2.-dependent and inhibited by 2,3-diphospho-D-glycerate [PMID 6285891]. A human cDNA has been cloned from a brain library and expressed in E. coli [PMID 8013665]. The enzyme contains a putative C-terminal isoprenylation site (CCVVQ). Recombinant type I 5-phosphatase is a substrate of purified farnesyltransferase, suggesting therefore that the enzyme is farnesylated [PMID 8626616]. This is the most active 5-phosphatase that acts on D-myo-inositol (1,4,5)-trisphosphate and D-myo-inositol (1,3,4,5)-tetrakisphosphate [PMID 1312931, 8383126]. The HS00936 gene has been mapped to chromosomal region 10q26.3 [PMID 8808294].
